Ribose Degradation (PW002102)

Organism: Escherichia coli K-12 MG1655
Source: ECMDB

Proteins:
D-ribose pyranase (rbsD, b3748, P04982); D-ribose-binding periplasmic protein (rbsB, b3751, P02925); Ribokinase (rbsK, b3752, P0A9J6); Ribose import ATP-binding protein RbsA (rbsA, b3749, P04983); Ribose transport system permease protein rbsC (rbsC, b3750, P0AGI1)

Metabolites:
ADP; Adenosine triphosphate; D-Ribose-5-phosphate; Hydrogen ion; Phosphate; Ribose; Water; beta-D-Ribopyranose; beta-D-ribofuranose

Reactions of these enzymes among the pathway's metabolites:
1. beta-D-Ribopyranose => beta-D-ribofuranose (PMID 22102590); enzyme: D-ribose pyranase (rbsD)